Reaction: glycine + S-(4-hydroxy-nonenal-3-yl)-L-cysteine = S-(4-hydroxy-nonenal-3-yl)-L-cysteinylglycine + H2O
Mass and charge balanced.
Compounds:
- glycine (MNXM29; chebi:57305), C2H5NO2, charge 0, SMILES [NH3+]CC(=O)[O-]
- S-(4-hydroxy-nonenal-3-yl)-L-cysteine (MNXM97282; metacycM:CPD-14706), C12H23NO4S, charge 0, SMILES CCCCCC(O)C(CC=O)SC[C@H]([NH3+])C(=O)[O-]
- S-(4-hydroxy-nonenal-3-yl)-L-cysteinylglycine (MNXM97407; metacycM:CPD-14705), C14H26N2O5S, charge 0, SMILES CCCCCC(O)C(CC=O)SC[C@H]([NH3+])C(=O)NCC(=O)[O-]
- H2O (WATER; mnx:WATER), H2O, charge 0, SMILES [H]O[H]

The same reaction in each source database:
- MetaCyc: S-(4-hydroxy-nonenal-3-yl)-L-cysteinylglycine + H2O => S-(4-hydroxy-nonenal-3-yl)-L-cysteine + glycine
- ModelSEED: H2O + 4-hydroxy-2-nonenal-[Cys-Gly] conjugate = Glycine + 4-hydroxy-2-nonenal-[L-Cys] conjugate

Names: RXN-13677.c; membrane alanyl aminopeptidase; cysteinylglycine-S-conjugate dipeptidase
EC numbers: 3.4.11.2 (membrane alanyl aminopeptidase); 3.4.13.23 (cysteinylglycine-S-conjugate dipeptidase)
Source identifiers: MetaCyc RXN-13677, ModelSEED rxn37746
MetaNetX MNXR118240
